Two possible options for the interaction of Notch signaling pathway targets (Hes1, Hey1) with Runx2
“A Friend Among Strangers” or the Ambiguous Roles of Runx2. Kseniia Azarkina, et al. Biomolecules. 2024 Nov;14(11). PMC11591759, F1

Two possible options for the interaction of Notch signaling pathway targets (Hes1, Hey1) with Runx2. (a) Hrt transcription factors (Hes1, Hey1) suppress the transcriptional activity of Runx2. (b) Runx2 and Hes1 physically interact and enhance basal and 1,25-(OH)2-vitamin D3-induced (VD3) transcription of a gene associated with osteodifferentiation. “Created in BioRender. Malashicheva, A. (2024) https://BioRender.com/g44l299”

Possible Homo sapiens genes, matched automatically to the figure's text: HES1, HEY1, RUNX2
